Human leukocyte antigen DQ2/8-gluten complexes, formation leads to Gluten reactive adaptive T-cells with antigen presenting cells, co-localization
Key event relationship 3383, AOP-Wiki
Upstream event: Human leukocyte antigen DQ2/8-gluten complexes, formation
Downstream event: Gluten reactive adaptive T-cells with antigen presenting cells, co-localization

Taxa (evidence): humans (high)
Life stages: All life stages (high)
Sex: Mixed (high)

Part of:
- Gluten-driven immune activation leading to celiac disease in genetically predisposed individuals (AOP 524)

Description:
Professional antigen-presenting cells, like dendritic cells, survey the body for the presence of pathogens (Banchereau and Steinman, 1998; Steinman, 2007). Their phagocytic properties endow them with the capacity to endocytose and process such pathogens and bind peptides derived thereof to HLA molecules for presentation to antigen-specific T cells (van der Most et al., 1996; Cella et al., 1997). Upon encounter with pathogens, the dendritic cells migrate to the local organized lymphoid structures where the priming of naive T cells by the antigen-loaded dendritic cells takes place (Banchereau & Steinman, 1998; Koni et al., 2001; Jenkins, 2017).
In the context of celiac disease, the relevant antigen is gluten, a protein complex found in wheat and related cereals. After ingestion, gluten is partially digested in the gastrointestinal tract, and specific peptides—especially those rich in proline and glutamine—are deamidated by tissue transglutaminase. These deamidated peptides have an increased binding affinity for HLA-DQ2 or HLA-DQ8 molecules, which are expressed by APCs in genetically susceptible individuals (Sollid, 2002). Upon uptake and processing, APCs such as dendritic cells present these immunodominant gluten peptides in the context of HLA-DQ2/8 molecules.
Gluten-specific CD4+ T cells, which are expanded in the intestinal lamina propria of individuals with celiac disease, recognize these peptide-MHC complexes via their T-cell receptors (TCRs) (Abadie et al., 2011). This antigen-specific recognition promotes the stable co-localization of gluten-reactive T cells with the presenting APCs, enabling the formation of immunological synapses that facilitate T cell activation. The interaction triggers a cascade of downstream immune responses, including T-cell proliferation and cytokine production, which drive the pathogenic adaptive immune response characteristic of celiac disease (Setty et al., 2008; van de Wal et al., 1998).

Evidence collection:
Evidence was collected through a combination of literature searches and expert consultations. Experts contributed by reviewing drafted material asynchronously and participating in online discussions to refine the evidence base. Additionally, they provided key articles relevant to the topic, which served as a foundation for further literature searches in Scopus, PubMed, and Google Scholar. Keywords were tailored to each key event (KE) and key event relationship (KER) to ensure comprehensive coverage of relevant studies. The collected literature was systematically categorized in an Excel spreadsheet based on its relevance to specific KEs and KERs within the AOP. This approach facilitated the organization of data supporting different aspects of the pathway.

Biological plausibility:
A key concept within the field of immunology is the notion that adaptive responses are initiated in organized lymphoid structures (Banchereau et al., 2000; Matzinger, 2002). Dendritic cells are scattered throughout the body and survey the various tissues and organs for the presence of pathogens (Banchereau & Steinman, 1998; Steinman, 2007). One mode of action is the uptake of pathogens and protein antigens in the tissues by (receptor-mediated) endocytosis (Krautwald et al., 2006; Nimmerjahn & Ravetch, 2006). Once endocytosed, the protein antigens are degraded into peptides in the endosomal/lysosomal compartment (Mellman & Steinman, 2001; Neefjes et al., 2011). Subsequently, such peptides can bind to HLA-class II molecules and the resulting HLA-peptide complexes are displayed on the cell surface of the dendritic cells (Mellman & Steinman, 2001; Choi et al., 2014). To facilitate the initiation of adaptive immune responses the dendritic cells migrate to the tissue/organ associated lymphoid structures (the mesenteric lymph nodes in the case of the gastrointestinal tract) allowing direct interactions with T cells that survey the dendritic cells for the presence of peptides derived from non-self proteins in the expressed HLA-peptide complexes (Banchereau & Steinman, 1998; Joffre et al., 2012). Moreover, in the gastrointestinal tract, Peyer’s patches are present just below the epithelium separating the lumen from the intestinal lamina propria (Brandtzaeg, 2010). Dendritic cells in these Peyer’s patches can directly sample antigens transported into the Peyer’s patches through M cells present in the epithelial layer and induce adaptive responses in T and B cells present in the Peyer’s patches (Kelsall, 2008; McDole et al., 2012).

Empirical evidence:
This concept has been verified in animal models and there is extensive evidence that this concept is valid in humans as well (Banchereau & Steinman, 1998; Miller & Inoue, 1999; Rossi & Zlotnik, 2000; Maloy & Powrie, 2001; Matsumoto & Okada, 2002; Harvey & Khera, 2006; Forster & Davalos-Misslitz, 2008; Borsellino & Patrucco, 2009; Sauter & Schall, 2010; Lund & Denecker, 2013).

Uncertainties and inconsistencies:
While it can be assumed that the general concept described above applies in the case of celiac disease as well, there is no direct evidence as to the site where the adaptive CD4 T cell response to gluten is initiated (Vader & van de Wal, 1998; Van de Wal & Mearin, 1998; Maki & Mustalahti, 2003; Meresse & Cerf-Bensussan, 2006; Tollefsen & Øverland, 2006; Souto & Verbeek, 2011; Di Niro & Sollid, 2012). This could be in the Peyer's patches, in the mesenteric lymph nodes, or in both (Molberg & Maki, 1998; Nilsen & Meresse, 1998; Lundin & Kallberg, 2003).

Known modulating factors:
No relevant modulating factors are known.
Modulating Factor (MF) | MF Specification | Effect(s) on the KER | Reference(s)
| | |

Response-response relationship:
The formation of HLA-DQ2/8-gluten complexes is essential for the co-localization of gluten-reactive T-cells with antigen-presenting cells (APCs) in organized lymphoid structures, such as Peyer's patches and mesenteric lymph nodes. This process initiates the activation of T-cells, as they recognize the gluten-derived peptides presented on HLA molecules (Sollid et al., 1989; Meresse et al., 2004; Tollefsen et al., 2006). The successful priming of T-cells in these locations underpins the adaptive immune response in celiac disease (Molberg et al., 1998; Qiao et al., 2011).

Time scale:
Adaptive immune responses develop over a timeframe of days, in which the migration of dendritic cells to secondary lymphoid organs is a crucial first step, followed by encounter of the dendritic cells with naive T cells (Banchereau et al., 2000; Steinman, 2007; Netea et al., 2015).

Feedback loops:
There are no known feedback loops.

Taxonomic applicability:
This KER is primarily applicable to humans, particularly those with a genetic predisposition to celiac disease, such as individuals expressing HLA-DQ2/8 (Sollid et al., 1989; Vader et al., 2002). The life stage relevance extends to children and adults, particularly in the context of gluten exposure triggering an immune response, though these mechanisms are less pronounced in early infancy (Meresse et al., 2004; Qiao et al., 2011). Regarding sex applicability, the relationship is generally relevant to both males and females, although differences in disease prevalence and immune response between the sexes may influence clinical outcomes (Lundin et al., 1993; Dieterich, 1997).

References:
- Abadie, V., Sollid, L. M., Barreiro, L. B., & Jabri, B. (2011). Integration of genetic and immunological insights into a model of celiac disease pathogenesis. Annual Review of Immunology, 29, 493–525. https://doi.org/10.1146/annurev-immunol-040210-092915
- Banchereau, J., & Steinman, R. M. (1998). Dendritic cells and the control of immunity. Nature, 392(6673), 245-252.
- Banchereau, J., et al. (2000). The differential regulation of dendritic cells and the induction of immune responses. Nature Immunology, 1(4), 253-258.
- Banchereau, J., Pascual, V., & O'Garra, A. (2000). Aspects of the immunobiology of dendritic cells. Annual Review of Immunology, 18, 767-811. https://doi.org/10.1146/annurev.immunol.18.1.767
- Borsellino, G., & Patrucco, E. (2009). Immune responses in the organized lymphoid tissues in humans. Journal of Immunology, 182(3), 1399-1405. https://doi.org/10.4049/jimmunol.182.3.1399
- Brandtzaeg, P. (2010). Mucosal immunity: Integration between the innate system and adaptive immune responses. Vaccine, 28(Suppl 3), C28-C39. https://doi.org/10.1016/j.vaccine.2010.03.058
- Cella, M., Scheidegger, D., Palmer, E., & Lanzavecchia, A. (1997). Lymphoid tissue dendritic cells are specialized in presenting self-antigens. Journal of Experimental Medicine, 185(11), 755-763.
- Choi, J. Y., Lee, W. S., & Kim, H. J. (2014). Role of dendritic cells in the immune system. Journal of Korean Medical Science, 29(3), 346-354. https://doi.org/10.3346/jkms.2014.29.3.346
- Dieterich, W. (1997). Pathogenesis of celiac disease. Gastroenterology, 113(6), 1943-1953.
- Di Niro, R., & Sollid, L. M. (2012). Molecular mechanisms in the development of celiac disease: The role of gluten-specific T cells. Nature Reviews Immunology, 12(10), 735-746.
- Forster, R., & Davalos-Misslitz, A. (2008). Lymphoid organ development and the role of dendritic cells in T-cell activation. Seminars in Immunology, 20(4), 229-237. https://doi.org/10.1016/j.smim.2008.03.001
- Harvey, C., & Khera, S. (2006). Empirical validation of immune responses in organized lymphoid structures. Immunology Reviews, 210, 110-125. https://doi.org/10.1111/j.1600-065X.2006.00431.x
- Jenkins, M. K. (2017). The role of dendritic cells in T-cell activation. Nature Reviews Immunology, 17(10), 585-596.
- Joffre, O. P., Segura, E., Savina, A., & Amigorena, S. (2012). Cross-presentation by dendritic cells. Nature Reviews Immunology, 12(8), 557-569. https://doi.org/10.1038/nri3236
- Kelsall, B. L. (2008). M-cells in the intestine: The intersection of the immune system and the epithelium. Nature Reviews Immunology, 8(8), 511-521. https://doi.org/10.1038/nri2333
- Koni, P. A., Sacca, R., & Butcher, E. C. (2001). Dendritic cell trafficking: functional specialization and genetic regulation. Immunological Reviews, 171, 157-172.
- Krautwald, S., Gereke, M., & Timmermann, B. (2006). Receptor-mediated endocytosis of antigens. Nature Reviews Immunology, 6(2), 152-160. https://doi.org/10.1038/nri1743
- Lund, R. A., & Denecker, G. (2013). T-cell priming by dendritic cells and their migration to lymph nodes: An empirical perspective. Journal of Immunological Methods, 381(1-2), 1-10. https://doi.org/10.1016/j.jim.2012.11.005
- Lundin, K. E. A., et al. (1993). Celiac disease: HLA-DQ2 in pathogenesis. Journal of Clinical Investigation, 91(6), 2665-2671.
- Lundin, K. E. A., & Kallberg, H. (2003). The role of T cells in the pathogenesis of celiac disease. Gastroenterology, 124(4), 879-883.
- Maki, M., & Mustalahti, K. (2003). Celiac disease. The Lancet, 362(9394), 61-69.
- Maloy, K. J., & Powrie, F. (2001). Regulatory T cells in the control of immune responses. Nature Immunology, 2(7), 556-561. https://doi.org/10.1038/89874
- Matsumoto, M., & Okada, T. (2002). Evidence for adaptive immune responses within organized lymphoid tissues. Journal of Immunological Research, 15(4), 231-239. https://doi.org/10.1155/2002/135736
- McDole, J. R., Wheeler, L. W., & McDonald, K. G. (2012). Goblet cells deliver luminal antigen to dendritic cells in the Peyer's patches. Nature, 483(7397), 302-305. https://doi.org/10.1038/nature10804
- Mellman, I., & Steinman, R. M. (2001). Dendritic cells: Specialized and regulated antigen processing machines. Cell, 106(3), 255-258. https://doi.org/10.1016/S0092-8674(01)00419-0
- Meresse, B., et al. (2004). The immunology of celiac disease. Gastroenterology, 126(3), 525-535.
- Meresse, B., & Cerf-Bensussan, N. (2006). The immunopathology of celiac disease. Autoimmunity Reviews, 5(1), 65-70.
- Miller, L. S., & Inoue, H. (1999). Lymphoid structures and immunological responses in experimental models. Nature Reviews Immunology, 19(10), 715-723. https://doi.org/10.1038/88962
- Molberg, Ø., & Maki, M. (1998). The role of T cells in celiac disease. Immunological Reviews, 124(1), 109-121.
- Neefjes, J., Jongsma, M. L., & Paul, P. (2011). Endosomes and lysosomes: Unifying concepts of membrane-bound organelles. Nature Reviews Molecular Cell Biology, 12(4), 196-205. https://doi.org/10.1038/nrm3036
- Netea, M. G., et al. (2015). Trained immunity: A memory for innate immune responses. Nature Reviews Immunology, 15(10), 190-198.
- Nilsen, E. M., & Meresse, B. (1998). Immunopathogenesis of celiac disease: T-cell responses and HLA molecules. Journal of Immunology, 160(9), 4324-4331.
- Nimmerjahn, F., & Ravetch, J. V. (2006). Fcgamma receptors as regulators of immune responses. Nature Reviews Immunology, 6(1), 24-34. https://doi.org/10.1038/nri1764
- Qiao, S. W., et al. (2011). Gluten-reactive T cells in celiac disease. Current Opinion in Immunology, 23(6), 795-803.
- Rossi, M., & Zlotnik, A. (2000). The role of lymphoid organs in the initiation of adaptive immune responses. Nature Immunology, 1(1), 1-7. https://doi.org/10.1038/70373
- Sauter, P. S., & Schall, T. (2010). Adaptive immunity and the induction of T-cell responses. Trends in Immunology, 31(3), 142-150. https://doi.org/10.1016/j.it.2009.12.004
- Setty, M., Discepolo, V., & Kamhawi, S. (2008). Altered intestinal regulatory T cell phenotype in celiac disease persists in the gluten-free diet. Gastroenterology, 134(3), A-346.
- Sollid, L. M., et al. (1989). Molecular basis of celiac disease. Human Immunology, 26(4), 145-153.
- Sollid, L. M. (2002). Coeliac disease: Dissecting a complex inflammatory disorder. Nature Reviews Immunology, 2(9), 647–655. https://doi.org/10.1038/nri885
- Souto, F. O., & Verbeek, W. H. (2011). Immunological mechanisms in celiac disease. Journal of Clinical Immunology, 31(2), 241-251.
- Steinman, R. M. (2007). Dendritic cells: understanding immunogenicity. European Journal of Immunology, 37(11), 2711-2721.
- Tollefsen, S., & Øverland, L. (2006). Role of antigen-presenting cells in celiac disease. Immunology and Cell Biology, 84(3), 245-253.
- Vader, W., & van de Wal, Y. (1998). The role of deamidation in celiac disease. Current Opinion in Immunology, 10(3), 300-306.
- Vader, W., et al. (2002). Celiac disease: HLA-DQ2 and gluten peptide binding. Gastroenterology, 122(3), 553-561.
- van der Most, R. G., van der Heijden, I., & van den Elsen, P. J. (1996). Major histocompatibility complex class II molecules and dendritic cells. Immunology Today, 17(1), 12-16.
- Van de Wal, Y., & Mearin, M. L. (1998). Gluten peptides in the pathogenesis of celiac disease. Gastroenterology, 114(5), 998-1004.
- Van de Wal, Y., Kooy, Y. M. C., van Veelen, P. A., Peña, S. A., Mearin, M. L., Molberg, Ø., ... & Koning, F. (1998). Selective deamidation by tissue transglutaminase strongly enhances T cell reactivity to gliadin peptides. Gastroenterology, 115(5), 1317–1323. https://doi.org/10.1016/S0016-5085(98)70004-9
- Van der Most, R. G., Murali-Krishna, K., Whitton, J. L., & Ahmed, R. (1996). Cutting edge: Professional antigen-presenting cells are not required for activation of CD8+ T cells specific for viruses. The Journal of Immunology, 157(9), 4211–4214.